Caption: The role of miR‐146a as a molecular brake of inflammation in atherosclerosis. miR‐146a exerts an inhibitory role in the TLR signalling pathway by suppressing the activation of IRAK and TRAF6. Additionally, it negatively regulates proinflammatory cytokine production, monocyte recruitment, and the progression of atherosclerosis. IRAK, interleukin‐1 receptor‐associated kinase; MyD88, myeloid differentiation primary‐response protein 88; NF‐KB, nuclear factor kappa B; TLR, toll‐like receptors; TRAF6, tumour necrosis factor receptor‐associated factor 6
Paper: Unveiling the therapeutic potential of miR‐146a: Targeting innate inflammation in atherosclerosis. Azizah Puspitasari Ardinal, et al. J Cell Mol Med. 2024 Oct;28(19). PMC11467738, F1
Pathway figure: MiR‐146a as a molecular brake of inflammation in atherosclerosis
